Threonyl-tRNA synthetase (thrS, b1719, UniProt P0A8M3); also called Threonine--tRNA ligase, ThrRS

Organism: Escherichia coli K-12 MG1655
EC: 6.1.1.3
Location: Cytoplasm
General function: Involved in nucleotide binding
Specific function: ThrS is also a translational repressor protein, it controls the translation of its own gene by binding to its mRNA

Reactions
Adenosine triphosphate + L-Threonine + tRNA(Thr) <=> Adenosine monophosphate + Pyrophosphate + L-Threonyl-tRNA(Thr)
Adenosine triphosphate + L-Threonine + tRNA(Thr) => Adenosine monophosphate + Pyrophosphate + L-threonyl-tRNA(Thr)

Metabolites
Adenosine monophosphate; Adenosine triphosphate; L-Threonine; Pyrophosphate

Gene Ontology
Component: cell part; cytoplasm; intracellular part
Function: adenyl nucleotide binding; adenyl ribonucleotide binding; aminoacyl-tRNA ligase activity; ATP binding; binding; catalytic activity; ligase activity; ligase activity, forming aminoacyl-tRNA and related compounds; ligase activity, forming carbon-oxygen bonds; nucleoside binding; nucleotide binding; purine nucleoside binding; threonine-tRNA ligase activity
Process: biosynthetic process; cellular macromolecule biosynthetic process; cellular macromolecule metabolic process; macromolecule biosynthetic process; macromolecule metabolic process; metabolic process; ncRNA metabolic process; RNA metabolic process; threonyl-tRNA aminoacylation; translation; tRNA aminoacylation; tRNA aminoacylation for protein translation; tRNA metabolic process

References
PMID 9097039, PMID 9278503, PMID 16738553, PMID 6353409, PMID 10881191, PMID 10319817, PMID 3086882, PMID 18723842